Regulation of lipid metabolic process enabled by scd Drer
Organism: Danio rerio
Type: Gene Ontology causal activity model
Gene products: scd

Activities:
1. activity of scd [PMID 37068693]
   is causally upstream of or within regulation of lipid metabolic process [PMID 37068693]
2. activity of scd [PMID 37068693]
   is causally upstream of or within regulation of feeding behavior [PMID 37068693]